Summary of the classical Ras-Raf-MEK-ERK1/2signaling pathway
Role of the Extracellular Signal-Regulated Kinase 1/2 Signaling Pathway in Ischemia-Reperfusion Injury. Tingting Kong, et al. Front Physiol. 2019;10:1038. PMC6702336, Figure 1

Summary of the classical Ras-Raf-MEK-ERK1/2signaling pathway. Extracellular signals stimulate G-protein-coupled receptors (GCPRs), receptor tyrosine kinases (RTKs), and integrins on the membrane, and activate ERK1/2, a key signaling molecule, via a series of cascade reactions. ERK1/2 is usually located in the cytoplasm. Once activated, ERK1/2 rapidly crosses the nuclear membrane, reactivates transcription factors, regulates transcription of target genes, induces expression or activation of specific proteins, and finally regulates cellular metabolism and function.
